Positioning Bacillus subtilis as terpenoid cell factory
Positioning Bacillus subtilis as terpenoid cell factory. H. Pramastya, et al. J Appl Microbiol. 2021 Jun;130(6):1839-1856. PMC8247319, F1

Scheme of MEP pathway, glycolysis and TCA cycle in Bacillus subtilis 168. Pgi, glucose 6‐phosphate isomerase; PfkA, phosphofructokinase; FbaA, fructose 1,6‐bisphosphate aldolase; GapA, glyceraldehyde 3‐phosphate dehydrogenase; Pgk, phosphoglycerate kinase; Pgm, phosphoglycerate mutase; Eno, enolase; PykA, pyruvate kinase; PdhA, pyruvate dehydrogenase (E1 alpha subunit); PdhB, pyruvate dehydrogenase (E1 beta subunit); PdhC, pyruvate dehydrogenase (dihydrolipoamide acetyltransferase E2 subunit); PdhD, dihydrolipoamide dehydrogenase E3 subunit; PycA, pyruvate carboxylase; CitA, minor citrate synthase; CitZ, citrate synthase II; CitB, aconitase; Icd, isocitrate dehydrogenase; OdhA, 2‐Oxoglutarate dehydrogenase (E1 subunit); OdhB, 2‐Oxoglutarate dehydrogenase complex (dihydrolipoamide transsuccinylase, E2 subunit); PdhD, dihydrolipoamide dehydrogenase E3 subunit; SucC, succinyl‐CoA synthetase (beta subunit); SucD, succinyl‐CoA synthetase (alpha subunit); SdhA, succinate dehydrogenase (flavoprotein subunit); SdhB, succinate dehydrogenase; SdhC, succinate dehydrogenase (cytochrome b558 subunit); FumC, fumarase; Mdh, malate dehydrogenase; YhfS, hydroxymethylglutaryl CoA synthase; Dxs, 1‐deoxy‐d‐xylulose‐5‐phosphate synthase; IspC, 1‐deoxy‐d‐xylulose‐5‐phosphate reductoisomerase; IspD, 4‐diphosphocytidyl‐2‐C‐methyl‐d‐erythritol synthase; IspE, 4‐diphosphocytidyl‐2‐C‐methyl‐d‐erythritol kinase; IspF, 2C‐methyl‐d‐erythritol 2,4‐cyclodiphosphate synthase; IspG, 1‐hydroxy‐2‐methyl‐2‐(E)‐butenyl 4‐diphosphate synthase; IspH, 1‐hydroxy‐2‐methyl‐butenyl 4‐diphosphate reductase; Idi, isopentenyl pyrophosphate isomerase; IspA, garnesyl diphosphate synthase; Metabolite abbreviations: G6P, glucose‐6‐phosphate; F6P, fructose‐6‐phosphate; FBP, fructose 1,6‐bisphosphate; DHAP, dihydroxyacetone phosphate; G3P, glyceraldehyde‐3‐phosphate; G13P, glycerate 1,3‐diphosphate; 3‐PG, glycerate 3‐phosphate; 2‐PG, glycerate ‐2‐phosphate; PEP, phosphoenolpyruvate; DXP, 1‐deoxy‐d‐xylulose 5‐phosphate; MEP, 2‐C‐methyl‐d‐erythritol 4‐phosphate; CDP‐ME, 4‐(cytidine 5'‐diphospho)‐2‐C‐methyl‐d‐erythritol; CDP‐MEP, 2‐phospho‐4‐(cytidine 5'‐diphospho)‐2‐C‐methyl‐d‐erythritol; MEcDP, 2‐C‐methyl‐d‐erythritol 2,4‐cyclodiphosphate; HMBDP; 1‐hydroxy‐2‐methyl‐2‐butenyl 4‐diphosphate; IDP, isopentenyl diphosphate; DMADP, dimethylallyl diphosphate; GDP, geranyl diphosphate; FDP, farnesyl pyrophosphate; GGDP, geranylgeranyl pyrophosphate; HEPP, heptaprenyl diphosphate; UDPP, undecaprenyl diphosphate. [Colour figure can be viewed at wileyonlinelibrary.com]
